A KEGG ortholog group

## Functional classification
KEGG Orthology (KO) > Brite Hierarchies > Protein families: genetic information processing > Transcription factors
Transcription factors > Eukaryotic type > beta-Scaffold factors with minor groove contacts > MADS-box responders to external signals

This ortholog is MADS-box protein FLC/MAF.
KEGG ortholog K27808
Symbol: FLC

## Genes in model organisms
Arabidopsis thaliana (thale cress): MAF1, FLC, AGL31, MAF3, MAF4, MAF5

## References
Choi K et al. The FRIGIDA complex activates transcription of FLC, a strong flowering repressor in Arabidopsis, by recruiting chromatin modification factors. Plant Cell 23:289-303 (2011) PMID:21282526
Lee J and Amasino RM. Two FLX family members are non-redundantly required to establish the vernalization requirement in Arabidopsis. Nat Commun 4:2186 (2013) PMID:23864009
Ratcliffe OJ et al. Regulation of flowering in Arabidopsis by an FLC homologue. Plant Physiol 126:122-32 (2001) PMID:11351076
